Organism: Rattus norvegicus
Source: miRTarBase
Content: experimentally tested microRNA to target interactions; genes are those of the organism named

Repressed targets with strong evidence (2):
- Dyrk1a (dual specificity tyrosine phosphorylation regulated kinase 1A): Luciferase reporter assay (site AGGGGCTTGGGTTTTTATCGATACAACAACTTAGATGATTGACTAATAATGA TGCTGC); PMID 27609046
- Kcnk10 (potassium two pore domain channel subfamily K member 10): Luciferase reporter assay, Western blot (site GTTTTTGTTTTAATATTCGACCTGAGATGATTGCCTTAAATA GACTTGTTAGTCC); PMID 27609046

microRNA: rno-miR-187-3p
